Organism: Synechococcus sp. (strain CC9311)

Sub-pathway: L-leucine from 3-methyl-2-oxobutanoate
Step 1 of 4: 2-isopropylmalate synthase, gene leuA (sync_0976), UniProt Q0IBI3, EC 2.3.3.13
  3-methyl-2-oxobutanoate + acetyl-CoA + H2O = (2S)-2-isopropylmalate + CoA + H(+) [RHEA:21524]
  Cofactors: Mn(2+)
  Location: Cytoplasm
  Evidence for the pathway: by sequence model
Step 2 of 4: 3-isopropylmalate dehydratase large subunit, gene leuC (sync_0303), UniProt Q0IDD5, EC 4.2.1.33
  (2R,3S)-3-isopropylmalate = (2S)-2-isopropylmalate [RHEA:32287]
  Cofactors: [4Fe-4S] cluster
  Evidence for the pathway: by sequence model

Pathway: L-leucine biosynthesis (amino-acid biosynthesis) in Synechococcus sp. (strain CC9311).
